# Cell Junctions
Organism: Homo sapiens
Source: HPA subcellular, additional location

Members (66):
ABCA7, ABCC1, AMOTL1, AQP4, ARHGAP9, ASGR1, BRK1, BRSK1, CCDC144A, CCDC170, CCDC63, CDH2, CDK5, CERCAM, CFB, CHRNB4, CLDN7, COLEC12, COLQ, CYBC1, DCP2, DPH1, F11R, FBLN7, GAS2L1, GID8, GPR142, HOXC5, HOXD4, IGSF23, LMTK3, MAP2K4, MEF2B, MEPCE, MFAP3L, MIGA2, MOAP1, MRPS18B, MTFR1L, MVD, NAMPT, NEU1, PAK6, PGCKA1, PRR15, PYM1, RASA4, RASA4B, RASAL1, RSC1A1
SAPCD1, SLC16A9, SLC23A3, SLC2A12, SLC7A2, SLC9B2, SMPD2, SNX7, SPTLC2, TMEM141, TMEM164, TMEM222, TRMT6, UBALD1, ZNF469, ZNF497